Text mining of the figure suggests these Homo sapiens genes: AIP, OTP, CDH5, DES, COMP, CAT

Caption: The detection of and response to external mechanical stimuli (i.e., compression, tension, shear, fluid shear stress) involves multiple pathways and signaling mediators including changes in intracellular calcium (Ca2+ ) through the release of intracellular Ca2+ stores or entry of extracellular Ca2+ through channels such as the store-operated, stretch-activated or mechanosensitive channels and voltage independent or dependent Ca2+ channels and the release of ATP and, at lower levels, UTP, following the activation of ionotropic P2X and metabotropic, G protein-coupled P2Y receptors in an autocrine/paracrine fashion. ATP acts on P2Y2 receptors, the primary ATP/UTP responsive receptor in tenocytes, activating the Gαq-protein, driving PLC and producing IP3 and DAG. IP3 acts on IP3-sensitive Ca2+ channels in the ER to mobilize intracellular Ca2+, and DAG activates a PKC pathway. PKC and Ca2+ activate adenyl cyclase activity yielding cAMP, which stimulates cAMP-dependent protein kinase A (PKA), which may act at Raf in the kinase cascade. Rap la,b, Ras-like proteins, regulate the PKA stimulation of Raf. P2 receptors may activate other kinases including MAPK/ERK, SAPK/JNK, p38 MAPK, and PI3K/AKT(PKB). Initial action of ATP is terminated quickly by membrane-bound ecto-NTPases to its metabolites: ADP, AMP, and adenosine. Adenosine activates G protein-coupled P1 receptors, activating stimulatory (Gs) or inhibitory (Gi) signaling. Polycistin-1 (PC1) is co-localized with the primary cilium and activated when the cilium is deformed by fluid shear stress. The shear stress signal is transferred from PC1 to PC2 and induces the influx of Ca2+ though PC2, which in turn activates intracellular ryanodine receptors through Ca2+-induced Ca2+ release. PECAM-1 will activate Src when cells are subjected to fluid shear stress. The signal is then transferred to VEGFR2 through VE-cadherin and beta-catenin. PI3K are activated by VEGFR2 and then integrins are activated. A matrix-integrin-mechanosensory protein complex-cytoskeleton machinery is linked to a kinase cascade (tyrosine or nontyrosine kinase cascade or the JACSTAT kinase cascade) system. A mechanosensory protein complex contains talin, vinculin, tensin, paxillin, Src, and focal adhesion kinase (FAK). Activated ERKs enter the nucleus and up-regulate transcription factor expression Gun, fos, myc, erg-1) and activate nuclear binding proteins such as NF-κB. A load signal may activate a growth factor receptor (P for phosphorylation) with or without ligand and activate the same or a similar sequence of kinases (PTKR, protein tyrosine kinase receptor; GF, growth factor; PDGF, platelet-derived growth factor). Gap junctions pass IP, which propagates a Ca2+ wave from cell to cell after a mechanical signal is detected. Connexin hemichannels can pass ATP outside the cell. In this model, a load deformation displaces matrix molecules tethered to clustered integrins at focal adhesions. The displacement is transduced to an integrin (b), to an integrin-binding protein, and then to associated proteins. AP-1, activator protein-1; CREB, cAMP response element binding protein; DAG, diacylglycerol; IP3, inositol trisphosphate; MAPKs, mitogen-activated protein kinase; ERK, extracellular signal-regulated protein kinase; SAPK, stress-activated protein kinase; JNK, c-Jun NH2-terminal kinase; MEK, MAPK/ERK kinase; NO, nitric oxide; PI3K, phosphoinositide 3-kinase; PLC, phospholipase C; PKA, protein kinase A; PKC, protein kinase C; PKB, protein kinase B; STAT, signal transducer and activator of transcription. SHC, Src homology protein complex; Crk, Src homology adaptor protein that binds paxillin and C3G; GRB2, growth factor receptor binding adaptor protein linking receptors to the Ras pathway through FAK and SOS, a guanine nucleotide exchange factor; Ras, GTPase that regulates activation of Raf; MEK, mitogen-activated kinase; ERK, extracellularly regulated kinase; CAM is a cell adhesion molecule; IF, intermediate filament; YAP/TAZ, Yki transcription co-activators; TEAD, transcription factor.
Paper: Tendon Mechanobiology: Current Knowledge and Future Research Opportunities. Michael Lavagnino, et al. J Orthop Res. ;33(6):813-822. PMC4524513, F1
Pathway figure: Tendon Mechanobiology: Current Knowledge and Future Research Opportunities.
